N-Benzoyl-4-hydroxyanthranilate (cpd02584) in ModelSEED biochemistry

formula C14H10NO4, charge -1, mass 256.0; SMILES O=C(Nc1cc(O)ccc1C(=O)[O-])c1ccccc1; InChIKey OZOUTQJDMGSCPN-UHFFFAOYSA-M

Synonyms: 2-(benzoylamino)-4-hydroxybenzoate; 2-benzamido-4-hydroxybenzoate; N-benzoyl-4-hydroxyanthranilate anion; N-benzoyl-4-hydroxyanthranilate(1-)

KEGG C04207; MetaCyc N-BENZOYL-4-HYDROXYANTHRANILATE; ChEBI 57833

Consumed in:
- S-Adenosyl-L-methionine + N-Benzoyl-4-hydroxyanthranilate <=> S-Adenosyl-homocysteine + H+ + N-Benzoyl-4-O-methoxyanthranilate (rxn03058, EC 2.1.1.105)
- S-Adenosyl-L-methionine + N-Benzoyl-4-hydroxyanthranilate <=> S-Adenosyl-homocysteine + H+ + N-Benzoyl-4-methoxyanthranilate (rxn11606)